MSW1 (SGD:S000002676)
Organism: Saccharomyces cerevisiae S288C
Type: Gene Ontology causal activity model

Annotated activities:
- MSW1 has no recorded biological process [GO_REF:0000015]
- MSW1 has tryptophan-tRNA ligase activity [PMID 2999114]
Other statements:
- MSW1 (located in mitochondrion) [PMID 14576278]
- MSW1 (located in mitochondrion) [PMID 16823961]
- MSW1 (located in mitochondrion) [PMID 24769239]
- MSW1 (located in mitochondrion) [PMID 2999114]